A human signalling or metabolic network element (an asterisk marks a variant)

[Definition]
vBCL2 -| (BAX,BAK1)

[Steps]
(1) vBCL2 inhibits (BAX,BAK1).

[Perturbants]
  K21660 (vBCL2)  vBCL2; KSHV apoptosis regulator BCL2 homolog

[Genes]
  BAX; BCL2 associated X, apoptosis regulator (GeneID 581)
  BAK1; BCL2 antagonist/killer 1 (GeneID 578)

Name of this network: KSHV vBCL2 to crosstalk between extrinsic and intrinsic apoptotic pathways
KEGG network element N00164, Homo sapiens
Type: Pathogen

[Network maps]
  Apoptosis (nt06524)
  Apoptosis (cancer) (nt06231)
  Kaposi sarcoma-associated herpesvirus (KSHV) (nt06164)

[Pathways]
  Kaposi sarcoma-associated herpesvirus infection (hsa05167)

[Diseases]
  Kaposi sarcoma (H00041)

[References]
  Lee HR et al. Modulation of Immune System by Kaposi's Sarcoma-Associated Herpesvirus: Lessons from Viral Evasion Strategies. Front Microbiol 3:44 (2012) doi:10.3389/fmicb.2012.00044
  Liang C et al. Immune evasion in Kaposi's sarcoma-associated herpes virus associated oncogenesis. Semin Cancer Biol 18:423-36 (2008) doi:10.1016/j.semcancer.2008.09.003
